A human signalling or metabolic network element (an asterisk marks a variant)

[Definition]
(CD80,CD86) -> CTLA4 -> PP2A -| AKT

[Steps]
(1) (CD80,CD86) activates CTLA4.
(2) CTLA4 activates PP2A ((PPP2CA, PPP2CB)+(PPP2R1A, PPP2R1B)+(PPP2R2A, PPP2R2B, PPP2R2C, PPP2R2D, PPP2R3A, PPP2R3B, PPP2R3C, PPP2R5A, PPP2R5B, PPP2R5C, PPP2R5D, PPP2R5E)).
(3) PP2A inhibits AKT (AKT1, AKT2, AKT3).

[Genes]
CD80; CD80 molecule (GeneID 941)
CD86; CD86 molecule (GeneID 942)
CTLA4; cytotoxic T-lymphocyte associated protein 4 (GeneID 1493)
PPP2CA; protein phosphatase 2 catalytic subunit alpha (GeneID 5515)
PPP2CB; protein phosphatase 2 catalytic subunit beta (GeneID 5516)
PPP2R1A; protein phosphatase 2 scaffold subunit Aalpha (GeneID 5518)
PPP2R1B; protein phosphatase 2 scaffold subunit Abeta (GeneID 5519)
PPP2R2A; protein phosphatase 2 regulatory subunit Balpha (GeneID 5520)
PPP2R2B; protein phosphatase 2 regulatory subunit Bbeta (GeneID 5521)
PPP2R2C; protein phosphatase 2 regulatory subunit Bgamma (GeneID 5522)
PPP2R2D; protein phosphatase 2 regulatory subunit Bdelta (GeneID 55844)
PPP2R3A; protein phosphatase 2 regulatory subunit B''alpha (GeneID 5523)
PPP2R3B; protein phosphatase 2 regulatory subunit B''beta (GeneID 28227)
PPP2R3C; protein phosphatase 2 regulatory subunit B''gamma (GeneID 55012)
PPP2R5A; protein phosphatase 2 regulatory subunit B'alpha (GeneID 5525)
PPP2R5B; protein phosphatase 2 regulatory subunit B'beta (GeneID 5526)
PPP2R5C; protein phosphatase 2 regulatory subunit B'gamma (GeneID 5527)
PPP2R5D; protein phosphatase 2 regulatory subunit B'delta (GeneID 5528)
PPP2R5E; protein phosphatase 2 regulatory subunit B'epsilon (GeneID 5529)
AKT1; AKT serine/threonine kinase 1 (GeneID 207)
AKT2; AKT serine/threonine kinase 2 (GeneID 208)
AKT3; AKT serine/threonine kinase 3 (GeneID 10000)

This network is CD80/CD86-CTLA4-PP2A signaling pathway.
KEGG network element N01579, Homo sapiens
Type: Reference

[Network maps]
TCR/BCR signaling (nt06537)

[Pathways]
T cell receptor signaling pathway (hsa04660)

[References]
Kim GR and Choi JM. Current Understanding of Cytotoxic T Lymphocyte Antigen-4 (CTLA-4) Signaling in T-Cell Biology and Disease Therapy. Mol Cells 45:513-521 (2022) PMID:35950451
McBride MA et al. Immune Checkpoints: Novel Therapeutic Targets to Attenuate Sepsis-Induced Immunosuppression. Front Immunol 11:624272 (2020) PMID:33613563
Romo-Tena J et al. CTLA-4 and autoimmunity: new insights into the dual regulator of tolerance. Autoimmun Rev 12:1171-6 (2013) PMID:23851140
